One subsystem of iKS1317 (BioModels BIOMD0000001087), a genome-scale metabolic model of an unnamed organism: 3 reactions and 4 genes.
The model assigns no subsystems; reactions are grouped by the KEGG pathway of their KEGG reaction, so a group may be only a fragment of its pathway.

1. 4-hydroxymandelate synthase, EC 1.13.11.46
   3-(4-Hydroxyphenyl)pyruvate + O2 → (S)-4-Hydroxymandelate + CO2  (cytoplasm)
   Genes: SCE63.04
   Rhea 21379; KEGG R06632; MetaNetX MNXR110410

2. 4-hydroxymandelate oxidase, EC 1.1.3.46
   (S)-4-Hydroxymandelate + O2 → 4-Hydroxyphenylglyoxylate + Hydrogen peroxide  (cytoplasm)
   Genes: SCE63.05
   Rhea 41230; KEGG R06633; MetaNetX MNXR110411

3. dTDPglucose 4,6-dehydratase, EC 4.2.1.46
   dTDPglucose → dTDP-4-dehydro-6-deoxy-D-glucose + H2O  (cytoplasm)
   Genes: SCF81.08c or SC6C5.15
   Rhea 17224; KEGG R06513; MetaNetX MNXR47319

Genes: SCE63.04, SCE63.05, SCF81.08c, SC6C5.15

Subsystem: Biosynthesis of vancomycin group antibiotics